EC 3.1.3.1: alkaline phosphatase (BRENDA) (part 1 of 13)
KEGG pathways: Aminobenzoate degradation; Biosynthesis of secondary metabolites; Folate biosynthesis; Glycerolipid metabolism; Glycerophospholipid metabolism; Glycine, serine and threonine metabolism; Glycolysis / Gluconeogenesis; Methane metabolism; Microbial metabolism in diverse environments; Nicotinate and nicotinamide metabolism; Purine metabolism; Pyrimidine metabolism; Riboflavin metabolism; Starch and sucrose metabolism; Thiamine metabolism
MetaCyc pathways: (aminomethyl)phosphonate degradation; 1,3-propanediol biosynthesis (engineered); ATP biosynthesis; L-serine biosynthesis I; NAD phosphorylation and dephosphorylation; NAD salvage pathway III (to nicotinamide riboside); NAD(P)/NADPH interconversion; UTP and CTP dephosphorylation I; adenosine nucleotides degradation I; adenosine nucleotides degradation II; choline biosynthesis I; diethylphosphate degradation; gluconeogenesis III; glucose and glucose-1-phosphate degradation; glycogen biosynthesis III (from alpha-maltose 1-phosphate); glyphosate degradation III; guanosine nucleotides degradation I; guanosine nucleotides degradation II; guanosine nucleotides degradation III; paraoxon degradation; phosphate acquisition; thiamine diphosphate biosynthesis III (Staphylococcus); thiamine diphosphate biosynthesis IV (eukaryotes); thiamine diphosphate salvage IV (yeast); trehalose biosynthesis I; trehalose biosynthesis II; trehalose biosynthesis III; tunicamycin biosynthesis
BRENDA pathways: degradation of aromatic, nitrogen containing compounds; metabolism of disaccharids; non-pathway related; oxidative phosphorylation; purine metabolism; pyrimidine metabolism; serine metabolism; vitamin B1 metabolism

Schweingruber, M.E. Acid and alkaline phosphatases in yeast (1987), Adv. Protein Phosphatases, 4, 77-93.
Organisms: Saccharomyces cerevisiae, Saccharomyces pombe
Protein: substrate specific enzyme form, non specific enzyme form from structural gene PHO8, and particulate enzyme form from structural gene PHO8 [Saccharomyces cerevisiae]; substrate specific enzyme form from structural gene PHO2, non specific enzyme form from structural gene PHO3 and particulate enzyme form from structural gene PHO3 [Saccharomyces pombe]
Localisation: cytoplasm [Saccharomyces cerevisiae]; membrane (particulate enzyme form is membrane bound) [Saccharomyces cerevisiae, Saccharomyces pombe]; soluble (substrate specific enzyme form) [Saccharomyces cerevisiae, Saccharomyces pombe]
Post-translational modification: side-chain modification (the non-speficic enzyme form is a glycoprotein) [Saccharomyces cerevisiae]
Subunits: dimer (substrate specific enzyme form) [Saccharomyces pombe]; monomer (1 * 70000, particulate enzyme form) [Saccharomyces pombe]
Molecular weight: 66000 Da (substrate-specific enzyme form and non-specific enzyme form) [Saccharomyces cerevisiae]; 70000 Da (substrate-specific enzyme form) [Saccharomyces pombe]; 130000 Da (non specific enzyme form) [Saccharomyces cerevisiae]

Dealwis, C.G.; Brennan, C.; Christianson, K.; Mandecki, W.; Abad-Zapatero C. Crystallographic analysis of reversible metal binding observed in a mutant (Asp153-->Gly) of Escherichia coli alkaline phosphatase (1995), Biochemistry, 31, 13967-13973.
Organisms: Escherichia coli
Metals and ions: metalloenzyme
Crystal structure: mutant D153G

Stinson, R.A.; Chan, J.R.A. Alkaline phosphatase and its function as a protein phosphatase (1987), Adv. Protein Phosphatases, 4, 127-151.
Organisms: Bos taurus, Escherichia coli, Homo sapiens, Sus scrofa
Protein: calf [Bos taurus]
Substrates and products: acyl-CoA:cholesterol acyltransferase + H2O -> ? [Escherichia coli]; dentine phosphoprotein + H2O -> ? [Bos taurus]; glycogen synthase + H2O -> ? [Escherichia coli, Homo sapiens, Bos taurus]; histone + H2O -> ? (32P-labelled) [Homo sapiens]; HMG-CoA reductase + H2O -> ? [Escherichia coli]; NADPH-cytochrome reductase + H2O -> ? [Escherichia coli]; p-nitrophenyl phosphate + H2O -> p-nitrophenol + phosphate [Escherichia coli, Homo sapiens, Bos taurus]; phospho-Ser histone + H2O -> ? [Escherichia coli, Homo sapiens, Bos taurus]; phospho-Ser-casein + H2O -> ? [Escherichia coli, Homo sapiens, Bos taurus]; phospho-Tyr angiotensin + H2O -> angiotensin + phosphate [Bos taurus]; phospho-Tyr-casein + H2O -> ? [Bos taurus]; phospho-Tyr-histone + H2O -> ? [Escherichia coli, Bos taurus]; phosphorylase kinase + H2O -> ? [Escherichia coli, Homo sapiens]; phosphorylated acetyl-CoA carboxylase + H2O -> acetyl-CoA carboxylase + phosphate [Homo sapiens, Bos taurus]; phosvitin + H2O -> ? [Homo sapiens, Bos taurus]; protamine + H2O -> ? [Homo sapiens]; spermidine N'-acetyltransferase + H2O -> ? [Bos taurus]
Metals and ions: Mg2+ [Bos taurus]; Mg2+ (stimulates glycogen synthase phosphatase activity) [Homo sapiens]; Mn2+ (stimulates glycogen synthase phosphatase activity) [Homo sapiens]
Inhibitors (-): Ca2+ (10 mM, glycogen synthase phosphatase activity) [Homo sapiens]; F- (50 mM KF, 13% inhibition of p-nitrophenyl phosphate hydrolysis, 50% inhibition of dephosphorylation of P-labelled histones) [Homo sapiens]; heparin (histone phosphatase activity) [Homo sapiens]; levamisole [Bos taurus]; levamisole (10 mM, 94% inhibition of p-nitrophenyl phosphate hydrolysis, 82% inhibition of dephosphorylation of P-labelled histones) [Homo sapiens]; phenylphosphonate (10 mM, 47% inhibition of p-nitrophenyl phosphate hydrolysis, 80% inhibition of dephosphorylation of P-labelled histones) [Homo sapiens]; polylysine (histone phosphatase activity) [Homo sapiens]; protamine (histone phosphatase activity) [Homo sapiens]
Source tissue: intestine [Homo sapiens, Sus scrofa, Bos taurus]; liver [Homo sapiens, Sus scrofa, Bos taurus]; placenta [Homo sapiens, Sus scrofa, Bos taurus]
pH optimum: 7.5 [Homo sapiens]
pH range: 6-9 (pH 6.0: about 30% of maximal activity, pH 9.0: about 15% of maximal activity) [Homo sapiens]
Thermal stability: 56 °C [Sus scrofa, Bos taurus]; 56 °C (pH 10.6, 20 min, the isoenzymes from intestine, liver/bone/kidney and from term-placenta are unstable) [Homo sapiens]

Herz, F. Alkaline phosphatase isozymes in cultured human cancer cells (1985), Experientia, 41, 1357-1361.
Organisms: Homo sapiens
Substrates and products: p-nitrophenyl phosphate + H2O -> p-nitrophenol + phosphate
Inhibitors (-): 1-bromotetramisole; L-homoarginine (high sensitivity of the liver/bone/kidney isoenzyme); L-Phe-Gly-Gly (high sensitivity of the intestinal and placental isoenzyme); levamisole
Source tissue: brain cancer cell line (78 160 cells from brain produce the intestinal isoenzyme); HeLa cell (HeLa TCRC-2 cells produce the liver/bone/kidney isoenzyme, HeLa-Detroit-98 cells produce the intestinal and the liver/bone/kidney isoenzyme); HeLa-S3 cell (HeLa S3 cells from cervix produce the term-placental isoenzyme); HT-29 cell (HT-29 cells from colon produce the intestinal isoenzyme); LoVo cell (LoVo cells from colon produce the term-placental and the intestinal isoenzyme); SW-620 cell (SW-620 cells from colon produce the term-placental and the liver/bone/kidney isoenzyme); T-24 cell (T24 cells from bladder produce the term-placental isoenzyme)

Dealwis, C.G.; Chen, L.; Brennan, C.; Mandecki, W.; Abad-Zapatero, C. 3-D structure of the D153G mutant of Escherichia coli alkaline phosphatase: an enzyme with weaker magnesium binding and increased catalytic activity (1995), Protein Eng., 8, 865-871.
Organisms: Escherichia coli
Variants: D153G (the mutant has 5fold higher catalytic activity but no change in Km at pH 8.0 in 50 mM Tris-HCl. The mutation also affects Mg2+ binding, resulting in an enzyme with lower metal affinity. The mutation also affects the position of the water ligands of Mg2+ and the loop Gln152-Thr155 is shifted by 0.3 A away from the active site. The weaker Mg2+ binding of the mutant compared with the wild type is caused by an altered coordination sphere in the proximity of the Mg2+ ion and also by the loss of an electrostatic interaction, Mg2+/COO-Asp153, in the mutant)

Wyckhoff, H.W.; Handschumacher, M.; Murthy, H.M.K.; Sowadski, J.M. The three dimensional structure of alkaline phosphatase from E. coli (1983), Adv. Enzymol. Relat. Areas Mol. Biol., 55, 453-480.
Organisms: Escherichia coli
Metals and ions: each subunit contains an active centre with three distinct metal binding sites and one phosphorylatable Ser
Localisation: periplasm

Coleman, J.E.; Gettins, P. Alkaline phosphatase, solution structure, and mechanism (1983), Adv. Enzymol. Relat. Areas Mol. Biol., 55, 381-452.
Organisms: Bacillus licheniformis, Bacillus subtilis, Bos taurus, Escherichia coli, Homo sapiens, Micrococcus sodonensis, Rattus norvegicus
Metals and ions: Zn (enzyme contains Zn) [Bacillus subtilis, Escherichia coli, Homo sapiens, Rattus norvegicus, Bos taurus, Bacillus licheniformis, Micrococcus sodonensis]; Zn (contains 2 Zn per dimer) [Bacillus subtilis]; Zn (enzyme from intestine and kidney contains 4 Zn per dimer) [Bos taurus]; Zn (enzyme from placenta conains 2-3 Zn per dimer) [Homo sapiens]
Source tissue: bone [Homo sapiens, Rattus norvegicus, Bos taurus]; intestine [Homo sapiens, Rattus norvegicus, Bos taurus]; kidney [Homo sapiens, Rattus norvegicus]; liver [Homo sapiens, Rattus norvegicus, Bos taurus]; placenta [Homo sapiens, Rattus norvegicus, Bos taurus]
Subunits: dimer [Homo sapiens, Rattus norvegicus, Bacillus licheniformis]; dimer (2 * 47029, calculation from nucleotide sequence) [Escherichia coli]
Molecular weight: 47029 Da (2 * 47029, calculation from nucleotide sequence) [Escherichia coli]

Heimo, H.; Palmu, K.; Suominen, I. Human placental alkaline phosphatase: expression in Pichia pastoris, purification and characterization (1998), Protein Expr. Purif., 12, 85-92.
Organisms: Homo sapiens
Substrates and products: p-nitrophenyl phosphate + H2O -> p-nitrophenol + phosphate
KM: 0.94 mM for p-nitrophenyl phosphate
Localisation: soluble
Source tissue: placenta
Post-translational modification: side-chain modification (the purified recombinant enzyme appears in two subunit sizes, 62000 Da and 65000 Da, due to heterogenous N-glycosylation. There are two putative N-glycosylation sites in the primary sequence, Asn122-Thr-Thr and Asn249-Arg-Thr, only the latter appears to be glycosylated in the naive enzyme)
Subunits: x * 62000 or x * 65000, the purified recombinant enzyme appears in two subunit sizes, 62000 Da and 65000 Da, due to heterogenous N-glycosylation, SDS-PAGE
Molecular weight: 62000 Da (x * 62000 or x * 65000, the purified recombinant enzyme appears in two subunit sizes, 62000 Da and 65000 Da, due to heterogenous N-glycosylation, SDS-PAGE); 65000 Da (x * 62000 or x * 65000, the purified recombinant enzyme appears in two subunit sizes, 62000 Da and 65000 Da, due to heterogenous N-glycosylation, SDS-PAGE)
Cloning: expression in Pichia pastoris

Klumpp, S.; Schultz, J.E. Alkaline phosphatase from Paramecium cilia and cell bodies: purification and characterization (1990), Biochim. Biophys. Acta, 1037, 233-239.
Organisms: Paramecium tetraurelia
Substrates and products: enzyme with limited substrate specificity, no dephosphorylation of ATP, PEP, glucose 6-phosphate, phosphoinositol 4',5'-bisphosphate, phosphoproteins; p-nitrophenyl phosphate + H2O -> p-nitrophenol + phosphate
Metals and ions: Mg2+ (non-essential mixed-type activator, half-maximal effect at 0.007 mM)
Inhibitors (-): Ca2+ (in presence of 0.005 mM Mg2+, Ca2+ acts as an uncompetitive inhibitor, at 0.1 mM Mg2+, Ca2+ inhibits non-competitively); diphosphate; F-; molybdate; NEM; p-hydroxymercuribenzoate; phosphate; SH-group blocking agents; vanadate
KM: 0.081 mM for p-nitrophenyl phosphate
Localisation: cilium
Molecular weight: 66000 Da (gel filtration)
pH optimum: 8
Stability: repeated freezing and thawing in the presence of mercaptoethanol has no effect
Storage: -70°C, stable for at least 6 months

Wang, H.; Gilles-Baillien, M. Alkaline phosphatase and ATPases in brush border membranes of rat jejunum: distinct effects of divalent cations and of some inhibitors (1992), Arch. Int. Physiol. Biochim. Biophys., 100, 289-294.
Organisms: Rattus norvegicus
Metals and ions: Mg2+ (5 mM, 30-44% stimulation)
Localisation: brush border

Sarciron, M.E.; Hamoud, W.; Azzar, G.; Petavy, A.F. Alkaline phosphatase from Echinococcus multilocularis: purification and characterization (1991), Comp. Biochem. Physiol. B, 100, 253-258.
Organisms: Echinococcus multilocularis, Meriones unguiculatus
Substrates and products: 4-nitrophenyl phosphate + H2O -> 4-nitrophenol + phosphate [Meriones unguiculatus, Echinococcus multilocularis]
Inhibitors (-): isatin (competitive) [Echinococcus multilocularis]; isatin (uncompetitive) [Meriones unguiculatus]
KM: 0.05 mM for 4-nitrophenyl phosphate [Meriones unguiculatus, Echinococcus multilocularis]
Specific activity: 0.0556 µmol/min/mg [Meriones unguiculatus]; 1.625 µmol/min/mg [Echinococcus multilocularis]
Source tissue: liver [Meriones unguiculatus]; metacestode [Echinococcus multilocularis]
Subunits: x * 80000, SDS-PAGE [Echinococcus multilocularis]; x * 151000, SDS-PAGE [Meriones unguiculatus]
Molecular weight: 80000 Da (x * 80000, SDS-PAGE) [Echinococcus multilocularis]; 151000 Da (x * 151000, SDS-PAGE) [Meriones unguiculatus]; 240000 Da (gel filtration) [Echinococcus multilocularis]; 306000 Da (gel filtration) [Meriones unguiculatus]
pH optimum: 8.6 [Meriones unguiculatus]; 8.8 [Echinococcus multilocularis]
Temperature optimum: 35 °C [Meriones unguiculatus, Echinococcus multilocularis]
Thermal stability: 60 °C (complete loss of activity) [Meriones unguiculatus]; 60 °C (45% loss of activity) [Echinococcus multilocularis]

Reid, T.W.; Wilson, I.B. E. coli alkaline phosphatase (1971), The Enzymes, 3rd Ed. (Boyer, P. D. , ed. ), 4, 373-415.
Organisms: Escherichia coli
Protein: several isoenzymes
Substrates and products: 2'-AMP + H2O -> adenosine + phosphate; 2'-CMP + H2O -> cytidine + phosphate; 2'-GMP + H2O -> guanosine + phosphate; 2'-UMP + H2O -> uridine + phosphate; 2,4-dinitrophenyl phosphate + H2O -> 2,4-dinitrophenol + phosphate; 2-naphthyl phosphate + H2O -> 2-naphthol + phosphate; 2-phosphoglycerate + H2O -> glycerol + phosphate; 3'-AMP + H2O -> adenosine + phosphate; 3'-CMP + H2O -> cytidine + phosphate; 3'-GMP + H2O -> guanosine + phosphate; 3'-UMP + H2O -> uridine + phosphate; 4-methylumbelliferyl phosphate + H2O -> 4-methylumbelliferone + phosphate; 5'-AMP + H2O -> adenosine + phosphate; 5'-CMP + H2O -> cytidine + phosphate; 5'-GMP + H2O -> guanosine + phosphate; 5'-IMP + H2O -> inosine + phosphate; 5'-TMP + H2O -> thymidine + phosphate; 5'-UMP + H2O -> uridine + phosphate; alpha-naphthyl phosphate + H2O -> 1-naphthol + phosphate; ATP + H2O -> ?; cysteamine S-phosphate + H2O -> cysteamine + phosphate; D-ribose 5-phosphate + H2O -> D-ribose + phosphate; dAMP + H2O -> ?; dATP + H2O -> ?; dCMP + H2O -> ?; dCTP + H2O -> ?; dGMP + H2O -> ?; dGTP + H2O -> ?; diphosphate + H2O -> 2 phosphate; dTTP + H2O -> ?; fructose 1,6-diphosphate + H2O -> ?; glucose 1-phosphate + H2O -> glucose + phosphate; Glucose 6-phosphate + H2O -> Glucose + phosphate; histidinol phosphate + H2O -> ?; N-acetylcysteamine S-phosphate + H2O -> N-acetylcysteamine + phosphate; o-carboxyphenyl phosphate + H2O -> o-carboxyphenol + phosphate; p-nitrophenyl phosphate + H2O -> p-nitrophenol + phosphate; phosphoenolpyruvate + H2O -> pyruvate + phosphate; phosphoethanolamine + H2O -> phosphate + ethanolamine; poly(I) + H2O -> ?; polyC + H2O -> ?; polymetaphosphate + H2O -> ?; riboflavin 5'-phosphate + H2O -> riboflavin + phosphate; S-(carboxymethyl)phosphorothioate + H2O -> ?; S-[2-(methoxy carbonyl)ethyl] phosphorothioate + H2O -> ?; triphosphate + H2O -> diphosphate + phosphate; UDP + H2O -> ?
Metals and ions: Zn (required)
Inhibitors (-): 4-chloroanilidophosphonate; arsenate; EDTA; p-nitrophenyl phosphorothioate; phenyl phosphonate; phosphate; thiophosphate; thymidine 5'-O-phosphorothioate; uridine 5'-O-phosphorothioate
Localisation: periplasm

Fernley, H.N. Mammalian alkaline phosphatases (1971), The Enzymes, 3rd Ed. (Boyer, P. D. , ed. ), 4, 417-447.
Organisms: Bos taurus, Equus caballus, Homo sapiens
Protein: calf [Bos taurus]
Substrates and products: 2-phosphoglycerate + H2O -> glycerol + phosphate [Homo sapiens]; 3-phosphoglycerate + H2O -> glycerol + phosphate [Homo sapiens]; 4-methylumbelliferyl phosphate + H2O -> 4-methylumbelliferone + phosphate [Homo sapiens, Bos taurus]; 5'-AMP + H2O -> adenosine + phosphate [Homo sapiens]; 5'-UMP + H2O -> uridine + phosphate [Homo sapiens]; ADP + H2O -> ? [Homo sapiens]; ATP + H2O -> ? [Homo sapiens, Bos taurus]; beta-glycerophosphate + H2O -> glycerol + phosphate [Homo sapiens]; diphosphate + H2O -> 2 phosphate [Homo sapiens]; glucose 1-phosphate + H2O -> glucose + phosphate [Homo sapiens]; p-nitrophenyl phosphate + H2O -> p-nitrophenol + phosphate [Homo sapiens, Bos taurus]; phenyl phosphate + H2O -> phenol + phosphate [Homo sapiens]; phosphoethanolamine + H2O -> phosphate + ethanolamine [Homo sapiens]; phosphoserine + H2O -> phosphate + Ser [Homo sapiens]; triphosphate + H2O -> diphosphate + phosphate [Homo sapiens]; UDP + H2O -> ? [Homo sapiens]; UTP + H2O -> ? [Homo sapiens]
Metals and ions: Zn2+ (the enzyme contains 0.15% Zn2+) [Homo sapiens]; Zn2+ (calf enzyme contains 0.2% Zn2+) [Bos taurus]
KM: 0.8 mM for p-nitrophenyl phosphate [Homo sapiens]; 1.4 mM for beta-Glycerophosphate [Homo sapiens]; 2.9 mM for Phosphoethanolamine [Homo sapiens]; 3 mM for 5'-AMP [Homo sapiens]; 4 mM for diphosphate [Homo sapiens]; 4.4 mM for ADP [Homo sapiens]; 4.8 mM for glucose 1-phosphate [Homo sapiens]; 5.7 mM for ATP [Homo sapiens]
Source tissue: bone [Homo sapiens, Bos taurus]; intestine [Homo sapiens]; intestine (intestinal mucosa) [Bos taurus]; kidney [Homo sapiens, Equus caballus]; liver [Homo sapiens, Bos taurus]; placenta [Homo sapiens, Bos taurus]
Post-translational modification: side-chain modification [Homo sapiens]; side-chain modification (26% carbohydrate) [Equus caballus]; side-chain modification (calf intestinal enzyme contains about 20% hexose + hexosamine) [Bos taurus]
Stability: 8 M urea, at 37°C, half-life of placental enzyme: 3 h. 3 M urea, half-life of the bone enzyme: 7 min [Homo sapiens]

Wright, P.J.; Leathwood, P.D.; Plummer, D.T. Enzymes in rat urine: alkaline phosphatase (1972), Enzymologia, 42, 317-327.
Organisms: Rattus norvegicus
Substrates and products: p-nitrophenyl phosphate + H2O -> p-nitrophenol + phosphate
Source tissue: bladder; gut; kidney (cortex); kidney (medulla); kidney (pelvis); prostate gland; seminal vesicle; serum; urine
pH optimum: 10-10.2

Spencer, T.; Macrae, S.L. Some properties of the alkaline phosphatase of HeLa cells (1972), Enzymologia, 42, 329-341.
Organisms: Homo sapiens
Substrates and products: p-nitrophenyl phosphate + H2O -> p-nitrophenol + phosphate
Metals and ions: Mg2+ (activates)
Inhibitors (-): Be2+; Phe; Zn2+ (above 0.02 mM)
Localisation: cytoplasm; nucleus
Source tissue: HeLa cell
pH optimum: 9.2 (hydrolysis of 2 mM p-nitrophenyl phosphate, borate buffer); 9.8 (hydrolysis of 2 mM p-nitrophenyl phosphate, 2-amino-2-methylpropan-1-ol hydrochloride buffer); 10.5 (hydrolysis of 8 mM p-nitrophenyl phosphate, 2-amino-2-methylpropan-1-ol hydrochloride buffer)
Thermal stability: 64 °C (120 min, about 15% loss of activity of the cytolasmic isoenzyme, about 5% loss of activity of the nuclear isoenzyme)

Manning, J.P.; Inglis, N.R.; Green, S.; Fishman, W.H. Characterization of placental alkaline phosphatase from the rabbit, guinea pig, mouse and hamster (1970), Enzymologia, 39, 307-318.
Organisms: Cavia porcellus, Mesocricetus auratus, Mus musculus, Oryctolagus cuniculus
Substrates and products: phenyl phosphate + H2O -> phenol + phosphate [Cavia porcellus, Mus musculus, Oryctolagus cuniculus, Mesocricetus auratus]
Inhibitors (-): Phe [Cavia porcellus, Mus musculus, Oryctolagus cuniculus]
KM: 6.1 mM for Phenyl phosphate [Oryctolagus cuniculus]; 9.5 mM for Phenyl phosphate [Mus musculus]; 10.2 mM for Phenyl phosphate [Mesocricetus auratus]; 12.4 mM for Phenyl phosphate [Mus musculus]
Source tissue: placenta [Cavia porcellus, Mus musculus, Oryctolagus cuniculus, Mesocricetus auratus]
pH optimum: 10.1 [Oryctolagus cuniculus]; 10.2 [Cavia porcellus, Mesocricetus auratus]; 10.2-10.3 [Mus musculus]
Thermal stability: 55 °C (16 min, 83% inactivation) [Mus musculus]; 55 °C (16 min, 95% inactivation) [Cavia porcellus]; 55 °C (16 min, 80% inactivation) [Oryctolagus cuniculus]; 55 °C (16 min, complete inactivation) [Mesocricetus auratus]

Manning, J.P.; Inglis, N.R.; Green, S.; Fishman, W.H. Characterization of placental alkaline phosphatase from three primates: African green and rhesus monkey and baboon (1969), Enzymologia, 37, 251-261.
Organisms: Chlorocebus sabaeus, Macaca mulatta, Papio cynocephalus
Substrates and products: phenyl phosphate + H2O -> phenol + phosphate [Macaca mulatta, Chlorocebus sabaeus, Papio cynocephalus]
KM: 8.7 mM for Phenyl phosphate [Macaca mulatta]; 12.3 mM for Phenyl phosphate [Chlorocebus sabaeus]; 16.2 mM for Phenyl phosphate [Papio cynocephalus]
pH optimum: 10.3 [Papio cynocephalus]; 10.4 [Chlorocebus sabaeus]; 10.5-10.6 [Macaca mulatta]
Thermal stability: 55 °C (16 min, 55% inactivation) [Chlorocebus sabaeus]; 55 °C (16 min, 66% inactivation) [Papio cynocephalus]; 55 °C (16 min, 61% inactivation) [Macaca mulatta]

Manning, J.P.; Green, S.; Inglis, N.R.; Fishman, W.H. Characterization of alkaline phosphatase from rat pregnant and pseudopregnant deciduae, fetal placentae, anestrus uteri and small intestine (1969), Enzymologia, 37, 262-272.
Organisms: Rattus norvegicus
Substrates and products: phenyl phosphate + H2O -> phenol + phosphate
KM: 6.67 mM for Phenyl phosphate (enzyme from small intestine); 11.63 mM for Phenyl phosphate (enzyme from 8 day pseudopregant deciduae); 11.9 mM for Phenyl phosphate (enzyme from 20 day term fetal placentae); 13.1 mM for Phenyl phosphate (enzyme from 8 day pregnant deciduae); 23.81 mM for Phenyl phosphate (enzyme from anestrus uterus)
Source tissue: decidua (pregnant and pseudopregnant); placenta; small intestine; uterus
Thermal stability: 55 °C (16 min, 92% inactivation of enzyme from 20 day term fetal placentae, 86% loss of activity of enzyme from anestrus control uteri, 30% inactivation of the enzyme from small intestine)

Ghosh, N.K.; Kotowitz, L. On the intracellular distribution of alkaline phosphatase in human liver and intestine (1969), Enzymologia, 36, 54-58.
Organisms: Homo sapiens
Inhibitors (-): Phe (enzyme from intestine is inhibited, enzyme from liver not)
Localisation: the enzyme from liver is associated with the particulate fractions such as nuclei, mitochondria and lysosomes; soluble (the enzyme from intestine is mainly a soluble constituent of the mucosal cells)
Source tissue: intestine; liver

Torriani, A. Alkaline phosphatase of Escherichia coli (1968), Methods Enzymol., 12, 212-218.
Organisms: Escherichia coli
Metals and ions: phosphate (enzyme contains one or two phosphate ions); Zn (one molecule of enzyme contains 2 atoms of zinc)
Inhibitors (-): Cys; EDTA; phosphate; thioglycolic acid (combined treatment with thioglycolic acid, 0.175%, and 6 M urea leads to reduction of disulfide bonds, loss of activity and separation into subunits); Urea (combined treatment with thioglycolic acid, 0.175%, and 6 M urea leads to reduction of disulfide bonds, loss of activity and separation into subunits)
Thermal stability: 95 °C (in presence of 0.1 mM Mg2+, 10 min, 50% loss of activity)

Scutt, P.B.; Moss, D.W. Reversible inactivation of alkaline phosphatase in acid solution (1968), Enzymologia, 35, 157-167.
Organisms: Escherichia coli, Homo sapiens
Source tissue: liver [Homo sapiens]; small intestine [Homo sapiens]
pH stability: 2.1 (0°C, 65% inactivation of the intestinal enzyme, liver enzyme is inactivated at a rate too rapid to be measured, the longer the period in acid the smaller is the percentage of reactivation attainable after returning to pH 7.2) [Homo sapiens]; 2.1 (0°C, 93% inactivation) [Escherichia coli]

Eaton, R.H.; Moss, D.W. Partial purification and some properties of human bone alkaline phosphatase (1968), Enzymologia, 35, 31-39.
Organisms: Homo sapiens
Substrates and products: ADP + H2O -> ?; AMP + H2O -> adenosine + phosphate; ATP + H2O -> ?; p-nitrophenyl phosphate + H2O -> p-nitrophenol + phosphate; thiamin diphosphate + H2O -> thiamin phosphate + phosphate; UMP + H2O -> uridine + phosphate; UTP + H2O -> ?
Metals and ions: Mg2+ (strongly activates hydrolysis of p-nitrophenyl phosphate)
Specific activity: 8 µmol/min/mg
Source tissue: bone
Molecular weight: 200000 Da (gel filtration)
pH optimum: 9-9.5 (hydrolysis of organic diphosphates)
pH stability: 3.5 (about 50% loss of activity of the liver enzyme after 25 min, about 85% loss of activity of the bone enzyme after 5 min); 4.4 (about 65% loss of activity of the bone enzyme); 4.4 (160 min, about 40% loss of activity of the liver enzyme)
Thermal stability: 54 °C (20 min, about 45% loss of activity of the liver enzyme, about 60% loss of activity of the bone enzyme)
Stability: urea, 3 M, 5 h, about 50% loss of activity of the liver enzyme, about 60% loss of activity of the bone enzyme. 5 M, 30 min, about 70% loss of activity of the liver enzyme, about 90% loss of activity of the bone enzyme. 6 M, 10 min, about 70% loss of activity of the liver enzyme, about 90% loss of activity of the bone enzyme
Purification: partial

Jafri, A.K.; Khawaja, D.K. Acid and alkaline phosphatase activity in the developing oocytes of the freshwater murrel, Ophicephalus punctatus Bloch (1967), Enzymologia, 33, 274-278.
Organisms: 
Source tissue: oocyte the activity increases markedly with the size of the oocytes Ophicephalus punctatus Bloch []
Organism: Ophicephalus punctatus Bloch []

Ghosh, N.K.; Goldman, S.S.; Fishman, W.H. Human placental alkaline phosphatase; a sialoprotein (1967), Enzymologia, 33, 113-124.
Organisms: Homo sapiens
Inhibitors (-): Phe
Source tissue: placenta
Post-translational modification: side-chain modification (sialoprotein)

Butterworth, P.J.; Moss, D.W. The effect of urea on human alkaline-phosphatase preparations (1967), Enzymologia, 32, 269-277.
Organisms: Homo sapiens
Source tissue: kidney; liver; small intestine
Stability: at urea concentrations below a critical value, the enzymes are only slightly and reversibly inhibited, but above this value inactivation is progressive with time and generally irreversible. The critical concentration of urea is considerably greater for intestinal phosphatase than for the kidney and liver enzyme

Stadtman, T.C. Alkaline phosphatases (1961), The Enzymes, 2nd Ed. (Boyer, P. D. , Lardy, H. , Myrbäck, K. , eds. ), 5, 55-71.
Organisms: Bos taurus, Escherichia coli, Sus scrofa
Substrates and products: 2-phosphoglycerate + H2O -> glycerol + phosphate [Escherichia coli]; 3'-AMP + H2O -> adenosine + phosphate [Escherichia coli]; 5'-AMP + H2O -> adenosine + phosphate [Escherichia coli]; cytidine phosphate + H2O -> ? [Escherichia coli]; glucose 1-phosphate + H2O -> glucose + phosphate [Escherichia coli]; guanosine phosphate + H2O -> ? [Escherichia coli]; L-histidinol phosphate + H2O -> L-histidinol + phosphate [Escherichia coli]; p-nitrophenyl phosphate + H2O -> p-nitrophenol + phosphate [Escherichia coli, Bos taurus]; riboflavin 5'-phosphate + H2O -> riboflavin + phosphate [Escherichia coli]; uridine phosphate + H2O -> ? [Escherichia coli]

Nomoto, M.; Ohsawa, M.; Wang, H.L.; Chen, C.C.; Yeh, K.W. Purification and characterization of extracellular alkaline phosphatase from an alkalophilic bacterium (1988), Agric. Biol. Chem., 52, 1643-1647.
Organisms: Bacillus sp. OK-1
Substrates and products: 4-nitrophenyl phosphate + H2O -> 4-nitrophenol + phosphate
Inhibitors (-): EDTA (1 mM, 83% inhibition)
KM: 0.037 mM for 4-nitrophenyl phosphate
Subunits: dimer (2 * 54000, SDS-PAGE)
Molecular weight: 54000 Da (2 * 54000, SDS-PAGE); 110000 Da (gel filtration)
pH optimum: 11
Temperature optimum: 50 °C
pH stability: 5 (3 h, about 40% loss of activity); 11.5 (3 h, about 50% loss of activity)
Thermal stability: 60 °C (stable up to)

Fedde, K.N.; Lane, C.C.; Whyte, M.P. Alkaline phosphatase is an ectoenzyme that acts on micromolar concentrations of natural substrates at physiologic pH in human osteosarcoma (SAOS-2) cells (1988), Arch. Biochem. Biophys., 264, 400-409.
Organisms: Homo sapiens
Protein: at least 3 isoenzymes: placental, intestinal and tissue non-specific
Substrates and products: 4-methylumbelliferyl phosphate + H2O -> 4-methylumbelliferone + phosphate
Localisation: membrane (bone isoenzyme is oriented towards the outside of the plasma membrane in linkage to phosphatidylinositol)
Source tissue: SAOS-2 cell (SAOS-2 cells)

Block, M.A.; Grossman, A.R. Identification and purification of a derepressible alkaline phosphatase from Anacystis nidulans (1988), Plant Physiol., 86, 1179-1184.
Organisms: Synechococcus elongatus PCC 7942 = FACHB-805, Synechococcus elongatus PCC 7942 = FACHB-805 R2
Substrates and products: p-nitrophenyl phosphate + H2O -> p-nitrophenol + phosphate [Synechococcus elongatus PCC 7942 = FACHB-805, Synechococcus elongatus PCC 7942 = FACHB-805 R2]
Metals and ions: Mg2+ (MgCl2, stimulates slightly) [Synechococcus elongatus PCC 7942 = FACHB-805]
Inhibitors (-): EDTA [Synechococcus elongatus PCC 7942 = FACHB-805]; Zn2+ (ZnCl2) [Synechococcus elongatus PCC 7942 = FACHB-805]
KM: 2.6 mM for p-nitrophenyl phosphate [Synechococcus elongatus PCC 7942 = FACHB-805]
Localisation: cell wall (the enzyme is located either in the periplasmic space or is loosely bound to the cells wall) [Synechococcus elongatus PCC 7942 = FACHB-805]; periplasm (the enzyme is located either in the periplasmic space or is loosely bound to the cells wall) [Synechococcus elongatus PCC 7942 = FACHB-805]
Subunits: x * 160000, SDS-PAGE [Synechococcus elongatus PCC 7942 = FACHB-805]
Molecular weight: 160000 Da (x * 160000, SDS-PAGE) [Synechococcus elongatus PCC 7942 = FACHB-805]
pH optimum: 8.5-9.5 [Synechococcus elongatus PCC 7942 = FACHB-805]

Kaneko, Y.; Hayashi, N.; Tohe, A.; Banno, I.; Oshima, Y. Structural characteristics of the PHO8 gene encoding repressible alkaline phosphatase in Saccharomyces cerevisiae (1987), Gene, 58, 137-148.
Organisms: Saccharomyces cerevisiae

Terao, M.; Mintz, B. Cloning and characterization of a cDNA coding for mouse placental alkaline phosphatase (1987), Proc. Natl. Acad. Sci. USA, 84, 7051-7055.
Organisms: Mus musculus
Protein: Alpl (P09242)
Source tissue: placenta (the placental isoenzyme is encoded by a gene identical to the gene expressed in mouse, liver, kidney, and tetracarcinoma stem cells)
Post-translational modification: side-chain modification (disparities in the molecular mass of the mouse enzyme from placenta, 86000 Da, liver, 76000 Da, and kidney, 79000 Da, are probably due to differences in glycosylation)
Subunits: x * 86000, enzyme from placenta, SDS-PAGE; x * 76000, enzyme from liver, SDS-PAGE
Molecular weight: 76000 Da (x * 76000, enzyme from liver, SDS-PAGE); 86000 Da (x * 86000, enzyme from placenta, SDS-PAGE)
Cloning: the placental isoenzyme is encoded by a gene identical to the gene expressed in mouse, liver, kidney, and tetracarcinoma stem cells
Purification: partial

Atlan, D.; Portalier, R. Purification of extracellular alkaline phosphatase released by Escherichia coli excretory mutants (1987), Appl. Microbiol. Biotechnol., 26, 318-322.
Organisms: Escherichia coli
Protein: K12 strain 706, a periplasmic-excretory mutant
Localisation: extracellular
Source tissue: culture medium (K12 strain 706, a periplasmic-excretory mutant)
Purification: K12 strain 706, a periplasmic-excretory mutant

Chandran Nair, B.; Majeska, R.J.; Rodan, G.A. Rat alkaline phosphatase. I. Purification and characterization of the enzyme from osteosarcoma: generation of monoclonal and polyclonal antibodies (1987), Arch. Biochem. Biophys., 254, 18-27.
Organisms: Rattus norvegicus
Substrates and products: p-nitrophenyl phosphate + H2O -> p-nitrophenol + phosphate
Inhibitors (-): L-homoarginine (powerful inhibitor of the bone/liver/kidney isoenzyme and for the osteosarcoma cell enzyme)
KM: 0.8 mM for p-nitrophenyl phosphate
Subunits: x * 82000, SDS-PAGE
Molecular weight: 82000 Da (x * 82000, SDS-PAGE)
pH optimum: 10.5 (hydrolysis of p-nitrophenyl phosphate)
pH range: 9.2-11 (pH 9.2: about 40% of maximal activity, pH 11.0: about 60% of maximal activity)

Coleman, J.E.; Gettins, P. Alkaline phosphatase: an enzyme with multiple catalytic metal ions at each active center: 31P and 113Cd NMR in solution correlated with the crystal structure (1986), Front. Bioinorg. Chem. (Lect. Int. Conf. Bioinorg. Chem. , 2nd Meeting Date 1985, Xavier, A. V. , ed. ), , 547-561.
Organisms: Escherichia coli
Metals and ions: three metal binding sites
Subunits: dimer (2 * 47000)
Molecular weight: 47000 Da (2 * 47000)